EC 1.1.1.385: dihydroanticapsin 7-dehydrogenase

Class: Oxidoreductases (EC 1.-.-.-) > Acting on the CH-OH group of donors (EC 1.1.-.-) > With NAD(+) or NADP(+) as acceptor (EC 1.1.1.-)
Reaction catalysed:
- L-dihydroanticapsin + NAD(+) = L-anticapsin + NADH + H(+)
Rhea reactions: L-dihydroanticapsin + NAD(+) = L-anticapsin + NADH + H(+) (RHEA:44628)
Comments:
- The enzyme, characterized from the bacterium Bacillus subtilis, is involved in the biosynthesis of the nonribosomally synthesized dipeptide antibiotic bacilysin, composed of L-alanine and L-anticapsin.
Pathways recorded on its proteins:
- Antibiotic biosynthesis; bacilysin biosynthesis (3)

Swiss-Prot proteins (3 in 3 organisms):
- Bacillus amyloliquefaciens (Bacillus velezensis): bacC (Q8KWS9)
- Bacillus subtilis: bacC (Q8KWT4)
- Bacillus subtilis (strain 168): bacC (P39640)
